Category: Metabolism of xenobiotics by cytochrome P450
Organism: Homo sapiens
Source: KEGG-PC, pathway

Members (9):
1. AKR1C4, ALDH3A1, CYP1A2, CYP2E1, CYP3A43, EPHX1, Q0D2I8, Q5DT02, Q6IRT1